MNXR130646: galactose oxidase

Reaction: 2-deoxy-D-galactose + O2 = 2-Deoxy-D-galacto-hexodialdose + H2O2
Not balanced or not checked.
EC numbers: 1.1.3.9 (galactose oxidase)

The same reaction in each source database:
- SABIO-RK 11613: O2 + 2-Deoxy-D-galactose = H2O2 + 2-Deoxy-D-galacto-hexodialdose
